One subsystem of Feist2007_EcMetabol_flux1 (BioModels MODEL3023609334), a genome-scale metabolic model of Escherichia coli: 162 reactions and 139 genes.

reaction | equation | compartment | EC | gene rule | PMID
acyl carrier protein synthase | apoprotein acyl carrier protein RHO + CoA -> acyl carrier protein + H + Adenosine 3 5 bisphosphate | cytosol | 2.7.8.7 | acpS or acpT | -
4 amino 4 deoxychorismate synthase | chorismate + L Glutamine -> 4 amino 4 deoxychorismate + L Glutamate | cytosol | 2.6.1.85 | pabA and pabB | -
4 aminobenzoate synthase | 4 amino 4 deoxychorismate -> 4 Aminobenzoate + H + Pyruvate | cytosol | 4.1.3.38 | pabC | -
dihydropteroate synthase | 4 Aminobenzoate + 6 hydroxymethyl dihydropterin pyrophosphate -> Dihydropteroate + Diphosphate | cytosol | 2.5.1.15 | folP | -
dihydrofolate synthase | ATP + Dihydropteroate + L Glutamate -> ADP + 7 8 Dihydrofolate + H + Phosphate | cytosol | 6.3.2.12 | folC | -
dihydrofolate reductase | 7 8 Dihydrofolate + H + Nicotinamide adenine dinucleotide phosphate reduced <-> NADP+ + 5 6 7 8 Tetrahydrofolate | cytosol | 1.5.1.3 | folM or folA | -
1 deoxy D xylulose 5 phosphate synthase | Glyceraldehyde 3 phosphate + H + Pyruvate -> CO2 + 1 deoxy D xylulose 5 phosphate | cytosol | 2.2.1.7 | dxs | -
1 deoxy D xylulose reductoisomerase | 1 deoxy D xylulose 5 phosphate + H + Nicotinamide adenine dinucleotide phosphate reduced -> 2 C methyl D erythritol 4 phosphate + NADP+ | cytosol | 1.1.1.267 | dxr | -
2 C methyl D erythritol 4 phosphate cytidylyltransferase | 2 C methyl D erythritol 4 phosphate + CTP + H -> 4 cytidine 5 diphospho 2 C methyl D erythritol + Diphosphate | cytosol | 2.7.7.60 | ispD | -
4 cytidine 5 diphospho 2 C methyl D erythritol kinase | 4 cytidine 5 diphospho 2 C methyl D erythritol + ATP -> 2 phospho 4 cytidine 5 diphospho 2 C methyl D erythritol + ADP + H | cytosol | 2.7.1.148 | ispE | -
2 C methyl D erythritol 2 4 cyclodiphosphate synthase | 2 phospho 4 cytidine 5 diphospho 2 C methyl D erythritol -> 2 C methyl D erythritol 2 4 cyclodiphosphate + CMP | cytosol | 4.6.1.12 | ispF | -
2C methyl D erythritol 2 4 cyclodiphosphate dehydratase | 2 C methyl D erythritol 2 4 cyclodiphosphate + Nicotinamide adenine dinucleotide reduced -> 1 hydroxy 2 methyl 2 E butenyl 4 diphosphate + H2O + NAD+ | cytosol | - | ispG | -
1 hydroxy 2 methyl 2 E butenyl 4 diphosphate reductase dmpp | H + 1 hydroxy 2 methyl 2 E butenyl 4 diphosphate + Nicotinamide adenine dinucleotide reduced -> Dimethylallyl diphosphate + H2O + NAD+ | cytosol | 1.17.1.2 | ispH | -
dimethylallyltranstransferase | Dimethylallyl diphosphate + Isopentenyl diphosphate -> Geranyl diphosphate + Diphosphate | cytosol | 2.5.1.1 | ispA | -
geranyltranstransferase | Geranyl diphosphate + Isopentenyl diphosphate -> Farnesyl diphosphate + Diphosphate | cytosol | 2.5.1.10 | ispA | -
Heme O synthase | Farnesyl diphosphate + H2O + Protoheme -> Heme O + Diphosphate | cytosol | 2.5.1.- | cyoE | -
Octaprenyl pyrophosphate synthase | Farnesyl diphosphate + 5 Isopentenyl diphosphate -> all trans Octaprenyl diphosphate + 5 Diphosphate | cytosol | 2.5.1.90 | ispB | -
1 4 dihydroxy 2 naphthoate octaprenyltransferase | 1 4 Dihydroxy 2 naphthoate + H + all trans Octaprenyl diphosphate -> 2 Demethylmenaquinol 8 + CO2 + Diphosphate | cytosol | 2.5.1.74 | menA | -
S adenosylmethione2 demthylmenaquinole methyltransferase menaquinone 8 | 2 Demethylmenaquinol 8 + S Adenosyl L methionine -> S Adenosyl L homocysteine + H + Menaquinol 8 | cytosol | 2.1.1.163 | ubiE | -
Hydroxybenzoate octaprenyltransferase | 4 Hydroxybenzoate + all trans Octaprenyl diphosphate -> 3 Octaprenyl 4 hydroxybenzoate + Diphosphate | cytosol | 2.5.1.39 | ubiA | -
Octaprenyl hydroxybenzoate decarboxylase | 3 Octaprenyl 4 hydroxybenzoate + H -> 2 Octaprenylphenol + CO2 | cytosol | 4.1.1.98 | ubiD or ubiX | -
2 Octaprenylphenol hydroxylase | 2 Octaprenylphenol + 0.5 O2 -> 2 Octaprenyl 6 hydroxyphenol | cytosol | - | ubiB | -
2 octaprenyl 6 hydroxyphenol methylase | 2 Octaprenyl 6 hydroxyphenol + S Adenosyl L methionine -> 2 Octaprenyl 6 methoxyphenol + S Adenosyl L homocysteine + H | cytosol | 2.1.1.222 | ubiG | -
2 octaprenyl 6 methoxyphenol hydroxylase | 2 Octaprenyl 6 methoxyphenol + 0.5 O2 -> 2 Octaprenyl 6 methoxy 1 4 benzoquinol | cytosol | - | ubiH | -
2 Octaprenyl 6 methoxy benzoquinol methylase | 2 Octaprenyl 6 methoxy 1 4 benzoquinol + S Adenosyl L methionine -> 2 Octaprenyl 3 methyl 6 methoxy 1 4 benzoquinol + S Adenosyl L homocysteine + H | cytosol | 2.1.1.201 | ubiE | -
2 Octaprenyl 3 methyl 6 methoxy 1 4 benzoquinol hydroxylase | 2 Octaprenyl 3 methyl 6 methoxy 1 4 benzoquinol + 0.5 O2 -> 2 Octaprenyl 3 methyl 5 hydroxy 6 methoxy 1 4 benzoquinol | cytosol | - | ubiF | -
3 Dimethylubiquinonol 3 methyltransferase | 2 Octaprenyl 3 methyl 5 hydroxy 6 methoxy 1 4 benzoquinol + S Adenosyl L methionine -> S Adenosyl L homocysteine + H + Ubiquinol 8 | cytosol | 2.1.1.64 | ubiG | -
2 Octaprenyl 3 methyl 6 methoxy 1 4 benzoquinol hydroxylase anaerobic | 2 Octaprenyl 3 methyl 6 methoxy 1 4 benzoquinol + 2 ATP + 3 H2O + NAD+ -> 2 Octaprenyl 3 methyl 5 hydroxy 6 methoxy 1 4 benzoquinol + 2 ADP + 3 H + Nicotinamide adenine dinucleotide reduced + 2 Phosphate | cytosol | - | - | -
2 octaprenyl 6 methoxyphenol hydroxylase anaerobic | 2 Octaprenyl 6 methoxyphenol + 2 ATP + 3 H2O + NAD+ -> 2 Octaprenyl 6 methoxy 1 4 benzoquinol + 2 ADP + 3 H + Nicotinamide adenine dinucleotide reduced + 2 Phosphate | cytosol | - | - | -
2 Octaprenylphenol hydroxylase anaerobic | 2 Octaprenylphenol + 2 ATP + 3 H2O + NAD+ -> 2 Octaprenyl 6 hydroxyphenol + 2 ADP + 3 H + Nicotinamide adenine dinucleotide reduced + 2 Phosphate | cytosol | - | - | -
Undecaprenyl diphosphate synthase | Farnesyl diphosphate + 8 Isopentenyl diphosphate -> 8 Diphosphate + Undecaprenyl diphosphate | cytosol | 2.5.1, 2.5.1.31, 2.5.1. | ispU | -
isopentenyl diphosphate D isomerase | Isopentenyl diphosphate <-> Dimethylallyl diphosphate | cytosol | 5.3.3.2 | idi | -
1 hydroxy 2 methyl 2 E butenyl 4 diphosphate reductase ipdp | H + 1 hydroxy 2 methyl 2 E butenyl 4 diphosphate + Nicotinamide adenine dinucleotide reduced -> H2O + Isopentenyl diphosphate + NAD+ | cytosol | 1.17.1.2 | ispH | -
Pyridoxine 5 phosphate synthase | 1 deoxy D xylulose 5 phosphate + NAD+ + O Phospho 4 hydroxy L threonine -> CO2 + H + 2 H2O + Nicotinamide adenine dinucleotide reduced + Pyridoxine 5 phosphate + Phosphate | cytosol | - | pdxA and pdxJ | -
pyridoxine 5 phosphate oxidase anaerboic | NAD+ + Pyridoxine 5 phosphate -> H + Nicotinamide adenine dinucleotide reduced + Pyridoxal 5 phosphate | cytosol | - | - | -
D alanine transaminase | D Alanine + Pyridoxal 5 phosphate -> Pyridoxamine 5 phosphate + Pyruvate | cytosol | - | glyA or ltaE | -
hypothetical enyme | H2O + Pyridoxamine 5 phosphate -> Phosphate + Pyridoxamine | cytosol | 3.1.3.74 | - | -
pyridoxamine kinase | ATP + Pyridoxamine -> ADP + H + Pyridoxamine 5 phosphate | cytosol | 2.7.1.35 | pdxK | -
pyridoxamine 5 phosphate oxidase | H2O + O2 + Pyridoxamine 5 phosphate -> Hydrogen peroxide + Ammonium + Pyridoxal 5 phosphate | cytosol | 1.4.3.5 | pdxH | -
alanine transaminase | L Alanine + Pyridoxal 5 phosphate -> Pyridoxamine 5 phosphate + Pyruvate | cytosol | - | ltaE or glyA | -
Pyridoxal 5 phosphate phosphatase | H2O + Pyridoxal 5 phosphate -> Phosphate + Pyridoxal | cytosol | 3.1.3.74 | - | -
pyridoxal kinase | ATP + Pyridoxal -> ADP + H + Pyridoxal 5 phosphate | cytosol | 2.7.1.35 | pdxK or pdxY | -
pyridoxine 5 phosphate oxidase | O2 + Pyridoxine 5 phosphate -> Hydrogen peroxide + Pyridoxal 5 phosphate | cytosol | 1.4.3.5 | pdxH | -
Pyridoxine 5 phosphate phosphatase | H2O + Pyridoxine 5 phosphate -> Phosphate + Pyridoxine | cytosol | 3.1.3.74 | - | -
pyridoxine kinase | ATP + Pyridoxine -> ADP + H + Pyridoxine 5 phosphate | cytosol | 2.7.1.35 | pdxK | -
thiazole phosphate synthesis | ATP + L Cysteine + 1 deoxy D xylulose 5 phosphate + L Tyrosine -> 4 Hydroxy benzyl alcohol + 4 Methyl 5 2 phosphoethyl thiazole + L Alanine + AMP + CO2 + H + H2O + Diphosphate | cytosol | - | iscS and thiF and (thiH and thiG) and thiI and thiS | -
thiamine phosphate diphosphorylase | 2 Methyl 4 amino 5 hydroxymethylpyrimidine diphosphate + 4 Methyl 5 2 phosphoethyl thiazole + H -> Diphosphate + Thiamin monophosphate | cytosol | 2.5.1.3 | thiE | -
thiamine phosphate kinase | ATP + Thiamin monophosphate -> ADP + Thiamine diphosphate | cytosol | 2.7.4.16 | thiL | -
2 oxoglutarate decarboxylase | 2 Oxoglutarate + H + Thiamine diphosphate -> CO2 + Succinate semialdehyde thiamin diphosphate anion | cytosol | 4.1.1.71 | menD | -
2 succinyl 6 hydroxy 2 4 cyclohexadiene 1 carboxylate synthase | Isochorismate + Succinate semialdehyde thiamin diphosphate anion -> 2 Succinyl 6 hydroxy 2 4 cyclohexadiene 1 carboxylate + Pyruvate + Thiamine diphosphate | cytosol | - | menD | -
O succinylbenzoate CoA synthase | 2 Succinyl 6 hydroxy 2 4 cyclohexadiene 1 carboxylate -> H2O + o Succinylbenzoate | cytosol | 4.2.1.113 | menC | -
o succinylbenzoate CoA ligase | ATP + CoA + o Succinylbenzoate -> AMP + Diphosphate + O Succinylbenzoyl CoA | cytosol | 6.2.1.26 | menE | -
naphthoate synthase | O Succinylbenzoyl CoA -> CoA + 1 4 Dihydroxy 2 naphthoate | cytosol | 4.1.3.36 | menB | -
thiamin pyrophosphatase | H2O + Thiamine diphosphate -> H + Phosphate + Thiamin monophosphate | cytosol | 3.6.1.15 | nudJ | -
8 amino 7 oxononanoate synthase | L Alanine + H + Pimeloyl CoA <-> 8 Amino 7 oxononanoate + CO2 + CoA | cytosol | 2.3.1.47 | bioF | -
adenosylmethionine 8 amino 7 oxononanoate transaminase | 8 Amino 7 oxononanoate + S Adenosyl L methionine <-> S Adenosyl 4 methylthio 2 oxobutanoate + 7 8 Diaminononanoate | cytosol | 2.6.1.62 | bioA | -
dethiobiotin synthase | ATP + CO2 + 7 8 Diaminononanoate -> ADP + Dethiobiotin + 3 H + Phosphate | cytosol | 6.3.3.3 | bioD | -
Biotin synthase | S Adenosyl L methionine + Dethiobiotin + Sulfur S -> Biotin + 5 Deoxyadenosine + H + L Methionine | cytosol | 2.8.1.6 | bioB | -
5 deoxyadenosine nuclosidase | 5 Deoxyadenosine + H2O -> 5 deoxyribose + Adenine | cytosol | - | mtn | -
gamma glutamylcysteine synthetase | ATP + L Cysteine + L Glutamate -> ADP + gamma L Glutamyl L cysteine + H + Phosphate | cytosol | 6.3.2.2 | gshA | -
glutathione synthetase | ATP + gamma L Glutamyl L cysteine + Glycine -> ADP + Reduced glutathione + H + Phosphate | cytosol | 6.3.2.3 | gshB | -
formaldehyde glutathione ligase spontaneous | Formaldehyde + Reduced glutathione <-> hydroxymethylglutathione | cytosol | 4.4.1.22 | none (spontaneous) | -
formaldehyde dehydrogenase | hydroxymethylglutathione + NAD+ <-> S Formylglutathione + H + Nicotinamide adenine dinucleotide reduced | cytosol | 1.1.1, 1.1.1.284 | frmA | -
S Formylglutathione hydralase | S Formylglutathione + H2O -> Formate + Reduced glutathione + H | cytosol | 3.1.2.12 | frmB or yeiG | -
glutathione oxidoreductase | Oxidized glutathione + H + Nicotinamide adenine dinucleotide phosphate reduced <-> 2 Reduced glutathione + NADP+ | cytosol | 1.8.1.7 | gor | -
Glutamyl tRNA synthetase | ATP + L Glutamate + tRNA Glu R -> AMP + L Glutamyl tRNA Glu + Diphosphate | cytosol | 6.1.1.17 | gltX | -
glutamyl tRNA reductase | L Glutamyl tRNA Glu + H + Nicotinamide adenine dinucleotide phosphate reduced -> L Glutamate 1 semialdehyde + NADP+ + tRNA Glu R | cytosol | 1.2.1.70 | hemA | -
glutamate 1 semialdehyde aminotransferase | L Glutamate 1 semialdehyde <-> 5 Amino 4 oxopentanoate | cytosol | 5.4.3.8 | hemL | -
porphobilinogen synthase | 2 5 Amino 4 oxopentanoate -> H + 2 H2O + Porphobilinogen | cytosol | 4.2.1.24 | hemB | -
hydroxymethylbilane synthase | H2O + 4 Porphobilinogen -> Hydroxymethylbilane + 4 Ammonium | cytosol | 4.3.1.8 | hemC | -
uroporphyrinogen III synthase | Hydroxymethylbilane -> H2O + Uroporphyrinogen III | cytosol | 4.2.1.75 | hemD | -
uroporphyrinogen methyltransferase | 2 S Adenosyl L methionine + Uroporphyrinogen III -> 2 S Adenosyl L homocysteine + dihydrosirohydrochlorin + H | cytosol | 2.1.1.107 | hemX or cysG | -
sirohydrochlorin dehydrogenase NAD | dihydrosirohydrochlorin + NAD+ -> H + Nicotinamide adenine dinucleotide reduced + sirohydrochlorin | cytosol | 1.3.1.76 | cysG | -
sirohydrochlorin ferrochetalase | Fe2 + sirohydrochlorin -> 3 H + Siroheme | cytosol | 4.99.1.4 | cysG | -
uroporphyrinogen decarboxylase uroporphyrinogen III | 4 H + Uroporphyrinogen III -> 4 CO2 + Coproporphyrinogen III | cytosol | 4.1.1.37 | hemE | -
coproporphyrinogen oxidase O2 required | Coproporphyrinogen III + 2 H + O2 -> 2 CO2 + 2 H2O + Protoporphyrinogen IX | cytosol | 1.3.3.3 | hemF | -
protoporphyrinogen oxidase aerobic | 1.5 O2 + Protoporphyrinogen IX -> 3 H2O + Protoporphyrin | cytosol | 1.3.3.4 | hemG | -
Ferrochelatase | Fe2 + Protoporphyrin -> 2 H + Protoheme | cytosol | 4.99.1.1 | hemH | -
protoporphyrinogen oxidase anaerobic | 3 Fumarate + Protoporphyrinogen IX -> Protoporphyrin + 3 Succinate | cytosol | 1.3.3.4 | hemG | -
Oxygen Independent coproporphyrinogen III oxidase | 2 S Adenosyl L methionine + Coproporphyrinogen III -> 2 CO2 + 2 5 Deoxyadenosine + 2 L Methionine + Protoporphyrinogen IX | cytosol | 1.3.98.3, 1.3.99.22 | hemN | -
O Phospho 4 hydroxy L threonine2 oxoglutarate aminotransferase | L Glutamate + 2 Oxo 3 hydroxy 4 phosphobutanoate <-> 2 Oxoglutarate + O Phospho 4 hydroxy L threonine | cytosol | 2.6.1.52 | serC | -
4 Hydroxy L threonine synthase | H2O + O Phospho 4 hydroxy L threonine -> 4 Hydroxy L threonine + Phosphate | cytosol | 4.2.3, 4.2.3.1 | thrC | -
4 amino 2 methyl 5 phosphomethylpyrimidine synthetase | 5 amino 1 5 phospho D ribosyl imidazole + H2O + NAD+ -> 4 Amino 2 methyl 5 phosphomethylpyrimidine + 2 Formate + 3 H + Nicotinamide adenine dinucleotide reduced | cytosol | - | thiC | -
phosphomethylpyrimidine kinase | 4 Amino 2 methyl 5 phosphomethylpyrimidine + ATP -> 2 Methyl 4 amino 5 hydroxymethylpyrimidine diphosphate + ADP | cytosol | 2.7.4.7 | thiD | -
2 Methyl 4 amino 5 hydroxymethylpyrimidine diphosphatase | 2 Methyl 4 amino 5 hydroxymethylpyrimidine diphosphate + H2O -> 4 Amino 2 methyl 5 phosphomethylpyrimidine + H + Phosphate | cytosol | - | cof or nudJ | -
aspartate 1 decarboxylase | L Aspartate + H -> beta Alanine + CO2 | cytosol | 4.1.1.11 | panD | -
pantothenate synthase | beta Alanine + ATP + R Pantoate -> AMP + H + R Pantothenate + Diphosphate | cytosol | 6.3.2.1 | panC | -
pantothenate kinase | ATP + R Pantothenate -> D 4 Phosphopantothenate + ADP + H | cytosol | 2.7.1.33 | coaA | -
phosphopantothenate cysteine ligase | D 4 Phosphopantothenate + CTP + L Cysteine -> N R 4 Phosphopantothenoyl L cysteine + CMP + H + Diphosphate | cytosol | 6.3.2.5 | dfp | -
phosphopantothenoylcysteine decarboxylase | N R 4 Phosphopantothenoyl L cysteine + H -> CO2 + Pantetheine 4 phosphate | cytosol | 4.1.1.36 | dfp | -
pantetheine phosphate adenylyltransferase | ATP + H + Pantetheine 4 phosphate -> Dephospho CoA + Diphosphate | cytosol | 2.7.7.3 | coaD | -
dephospho CoA kinase | ATP + Dephospho CoA -> ADP + CoA + H | cytosol | 2.7.1.24 | coaE | -
triphosphoribosyl dephospho CoA synthase | ATP + Dephospho CoA -> 2 5 triphosphoribosyl 3 dephospho CoA + Adenine | cytosol | 2.4.2.52 | citG | -
L aspartate oxidase | L Aspartate + Ubiquinone 8 -> H + Iminoaspartate + Ubiquinol 8 | cytosol | - | nadB | -
quinolinate synthase | Dihydroxyacetone phosphate + Iminoaspartate -> 2 H2O + Phosphate + Quinolinate | cytosol | 2.5.1.72 | nadA | -
nicotinate nucleotide diphosphorylase carboxylating | 2 H + 5 Phospho alpha D ribose 1 diphosphate + Quinolinate -> CO2 + Nicotinate D ribonucleotide + Diphosphate | cytosol | 2.4.2.19 | nadC | -
Nicotinate nucleotide dimethylbenzimidazole phosphoribosyltransferase | 5 6 Dimethylbenzimidazole + Nicotinate D ribonucleotide -> N1 5 Phospho alpha D ribosyl 5 6 dimethylbenzimidazole + H + Nicotinate | cytosol | 2.4.2.21 | cobT | -
alpha ribazole 5 phosphate phosphatase | N1 5 Phospho alpha D ribosyl 5 6 dimethylbenzimidazole + H2O -> Phosphate + N1 alpha D ribosyl 5 6 dimethylbenzimidazole | cytosol | 3.1.3.73 | cobC | -
Adenosylcobalamin 5 phosphate synthase | Adenosine GDP cobinamide + N1 alpha D ribosyl 5 6 dimethylbenzimidazole -> Adenosylcobalamin + GMP + H | cytosol | 2.7.8.26 | cobS | -
cob I alamin adenosyltransferase | ATP + Cob I alamin + H <-> Adenosylcobalamin + Inorganic triphosphate | cytosol | 2.5.1.17 | btuR | -
Cobinamide adenyltransferase | ATP + Cobinamide + H <-> Adenosyl cobinamide + Inorganic triphosphate | cytosol | 2.5.1.17 | btuR | -
Adenosyl cobinamide kinase | Adenosyl cobinamide + ATP -> Adenosyl cobinamide phosphate + ADP + H | cytosol | 2.7.1.156 | cobU | -
Adenosyl cobinamide phosphate guanyltransferase | Adenosyl cobinamide phosphate + GTP + H -> Adenosine GDP cobinamide + Diphosphate | cytosol | 2.7.7.62 | cobU | -
nicotinic acid mononucleotide pyrophosphorylase | ATP + H2O + Nicotinate + 5 Phospho alpha D ribose 1 diphosphate -> ADP + Nicotinate D ribonucleotide + Phosphate + Diphosphate | cytosol | 2.4.2.11 | pncB | -
L aspartate oxidase | L Aspartate + Menaquinone 8 -> H + Iminoaspartate + Menaquinol 8 | cytosol | - | nadB | -
L aspartate oxidase | L Aspartate + Fumarate -> H + Iminoaspartate + Succinate | cytosol | 1.5.99 | nadB | -
L aspartate oxidase | L Aspartate + O2 -> H + Hydrogen peroxide + Iminoaspartate | cytosol | 1.4.3.16 | nadB | -
Biotin sulfoxide reductase | d biotin d sulfoxide + H + Nicotinamide adenine dinucleotide reduced -> Biotin + H2O + NAD+ | cytosol | - | bisC | -
Biotin sulfoxide reductase | d biotin d sulfoxide + H + Nicotinamide adenine dinucleotide phosphate reduced -> Biotin + H2O + NADP+ | cytosol | 1.-.-.- | bisC | -
Chorismate pyruvate lyase | chorismate -> 4 Hydroxybenzoate + Pyruvate | cytosol | 4.1.3.40 | ubiC | -
3 4 Dihydroxy 2 butanone 4 phosphate synthase | D Ribulose 5 phosphate -> 3 4 dihydroxy 2 butanone 4 phosphate + Formate + H | cytosol | 4.1.99.12 | ribB | -
riboflavin synthase | 4 1 D Ribitylamino 5 aminouracil + 3 4 dihydroxy 2 butanone 4 phosphate -> 6 7 Dimethyl 8 1 D ribityl lumazine + 2 H2O + Phosphate | cytosol | 2.5.1.9 | ribC | -
riboflavin synthase | 2 6 7 Dimethyl 8 1 D ribityl lumazine -> 4 1 D Ribitylamino 5 aminouracil + Riboflavin | cytosol | 2.5.1.9 | ribE | -
flavin reductase | H + Nicotinamide adenine dinucleotide phosphate reduced + Riboflavin -> NADP+ + Reduced riboflavin | cytosol | 1.5.1.30 | (cysI and cysJ) or fre | -
flavin reductase NAD | H + Nicotinamide adenine dinucleotide reduced + Riboflavin -> NAD+ + Reduced riboflavin | cytosol | 1.5.1.30 | fre | -
riboflavin kinase | ATP + Riboflavin -> ADP + FMN + H | cytosol | 2.7.1.26 | ribF | -
FMN adenylyltransferase | ATP + FMN + H -> FAD + Diphosphate | cytosol | 2.7.7.2 | ribF | -
FMN reductase | FMN + H + Nicotinamide adenine dinucleotide reduced -> Reduced FMN + NAD+ | cytosol | 1.5.1.-, 1.5.1.36, 1.5.1.39 | ssuE or fre | -
FMN reductase | FMN + H + Nicotinamide adenine dinucleotide phosphate reduced -> Reduced FMN + NADP+ | cytosol | 1.5.1.-, 1.5.1.38, 1.5.1.39 | ssuE or (cysI and cysJ) or fre | -
2 3 dihydroxybenzoylserine hydrolase | 2 3 dihydroxybenzoylserine + H2O -> 2 3 Dihydroxybenzoate + L Serine | cytosol | - | - | -
2 3 dihydro 2 3 dihydroxybenzoate dehydrogenase | 2 3 Dihydro 2 3 dihydroxybenzoate + NAD+ <-> 2 3 Dihydroxybenzoate + H + Nicotinamide adenine dinucleotide reduced | cytosol | 1.3.1.28 | entA | -
2 3 dihydroxybenzoate adenylate synthase | 2 3 Dihydroxybenzoate + ATP + H -> 2 3 Dihydroxybenzoyl adenylate + Diphosphate | cytosol | 2.7.7.58 | entE | -
enterochelin synthase | 3 2 3 Dihydroxybenzoyl adenylate + 3 L seryl AMP -> 6 AMP + Enterochelin + 9 H | cytosol | - | entD | -
L seryl adenylate synthase | ATP + H + L Serine <-> Diphosphate + L seryl AMP | cytosol | - | entF | -
1 Deoxy D xylulose kinase | ATP + 1 deoxy D xylulose -> ADP + 1 deoxy D xylulose 5 phosphate + H | cytosol | 2.7.1 | xylB | -
Erythrose 4 phosphate dehydrogenase | D Erythrose 4 phosphate + H2O + NAD+ <-> 4 Phospho D erythronate + 2 H + Nicotinamide adenine dinucleotide reduced | cytosol | 1.2.1.72 | epd | -
Erythronate 4 phosphate 4per dehydrogenase | 4 Phospho D erythronate + NAD+ <-> H + Nicotinamide adenine dinucleotide reduced + 2 Oxo 3 hydroxy 4 phosphobutanoate | cytosol | 1.1.1.290 | pdxB | -
FAD reductase | FAD + H + Nicotinamide adenine dinucleotide reduced -> FADH2 + NAD+ | cytosol | 1.5.1.36, 1.5.1.37, 1.5.1.45 | fre | -
FAD reductase | FAD + H + Nicotinamide adenine dinucleotide phosphate reduced -> FADH2 + NADP+ | cytosol | 1.5.1.30, 1.5.1.45 | cysI and cysJ | -
Fe III reduction | FADH2 + 2 Fe3 -> FAD + 2 Fe2 + 2 H | cytosol | - | fre | -
GDP diphosphokinase | ATP + GDP -> AMP + H + Guanosine 3 5 bis diphosphate | cytosol | 2.7.6.5 | relA or spoT | -
guanosine 3 5 bis diphosphate 3 diphosphatase | H2O + Guanosine 3 5 bis diphosphate -> GDP + Diphosphate | cytosol | 3.1.7.2 | spoT | -
glutathione hydralase periplasmic | Reduced glutathione + H2O -> Cys Gly + L Glutamate | periplasm | 3.4.19, 3.4.19.13 | ggt | -
GTP cyclohydrolase I | GTP + H2O -> 2 Amino 4 hydroxy 6 erythro 1 2 3 trihydroxypropyl dihydropteridine triphosphate + Formate + H | cytosol | 3.5.4.16 | folE | -
dihydroneopterin triphosphate 2 epimerase | 2 Amino 4 hydroxy 6 erythro 1 2 3 trihydroxypropyl dihydropteridine triphosphate <-> dihydromonapterin triphosphate | cytosol | 5.1.99. | folX | -
Dihydroneopterin triphosphate pyrophosphatase | 2 Amino 4 hydroxy 6 erythro 1 2 3 trihydroxypropyl dihydropteridine triphosphate + H2O -> Dihydroneopterin monophosphate + H + Diphosphate | cytosol | 3.6.1.67 | nudB or mutT | -
Dihydroneopterin monophosphate dephosphorylase | Dihydroneopterin monophosphate + H2O -> Dihydroneopterin + Phosphate | cytosol | 3.6.1, 3.6.1.- | - | -
dihydroneopterin aldolase | Dihydroneopterin -> 6 hydroxymethyl dihydropterin + Glycolaldehyde | cytosol | - | folB | -
6 hydroxymethyl dihydropterin pyrophosphokinase | 6 hydroxymethyl dihydropterin + ATP -> 6 hydroxymethyl dihydropterin pyrophosphate + AMP + H | cytosol | 2.7.6.3 | folK | -
GTP cyclohydrolase II 25drapp | GTP + 3 H2O -> 2 5 Diamino 6 ribosylamino 4 3H pyrimidinone 5 phosphate + Formate + 2 H + Diphosphate | cytosol | 3.5.4.25 | ribA | -
diaminohydroxyphosphoribosylaminopryrimidine deaminase 25drapp | 2 5 Diamino 6 ribosylamino 4 3H pyrimidinone 5 phosphate + H + H2O -> 5 Amino 6 5 phosphoribosylamino uracil + Ammonium | cytosol | 3.5.4.26 | ribD | -
5 amino 6 5 phosphoribosylamino uracil reductase | 5 Amino 6 5 phosphoribosylamino uracil + H + Nicotinamide adenine dinucleotide phosphate reduced -> 5 Amino 6 5 phosphoribitylamino uracil + NADP+ | cytosol | 1.1.1.193 | ribD | -
pyrimidine phosphatase | 5 Amino 6 5 phosphoribitylamino uracil + H2O -> 4 1 D Ribitylamino 5 aminouracil + Phosphate | cytosol | 3.1.3.-, 3.1.3.104 | - | -
GTP diphosphokinase | ATP + GTP -> AMP + Guanosine 3 diphosphate 5 triphosphate + H | cytosol | 2.7.6.5 | relA | -
guanosine 5 triphosphate 3 diphosphate diphosphatase | Guanosine 3 diphosphate 5 triphosphate + H2O -> H + Phosphate + Guanosine 3 5 bis diphosphate | cytosol | 3.6.1.40 | gpp | -
hydroxyethylthiazole kinase | 4 Methyl 5 2 hydroxyethyl thiazole + ATP -> 4 Methyl 5 2 phosphoethyl thiazole + ADP + H | cytosol | 2.7.1.50 | thiM | -
hydroxymethylpyrimidine kinase ATP | 4 Amino 5 hydroxymethyl 2 methylpyrimidine + ATP -> 4 Amino 2 methyl 5 phosphomethylpyrimidine + ADP + H | cytosol | 2.7.1.49 | thiD or pdxK | -
isochorismate synthase | chorismate <-> Isochorismate | cytosol | 5.4.99.6 | menF | -
isochorismatase | H2O + Isochorismate -> 2 3 Dihydro 2 3 dihydroxybenzoate + Pyruvate | cytosol | 3.3.2.1 | entB | -
Isochorismate Synthase | chorismate -> Isochorismate | cytosol | - | entC | -
3 methyl 2 oxobutanoate hydroxymethyltransferase | 3 Methyl 2 oxobutanoate + H2O + 5 10 Methylenetetrahydrofolate -> 2 Dehydropantoate + 5 6 7 8 Tetrahydrofolate | cytosol | 2.1.2.11 | panB | -
2 dehydropantoate 2 reductase | 2 Dehydropantoate + H + Nicotinamide adenine dinucleotide phosphate reduced -> NADP+ + R Pantoate | cytosol | 1.1.1.169 | panE or ilvC | -
NAD diphosphatase | H2O + NAD+ -> AMP + 2 H + NMN | cytosol | 3.6.1.22 | ligA or nudC | -
nicotinamide nucleotide adenylyltransferase | ATP + H + NMN -> NAD+ + Diphosphate | cytosol | 2.7.7.1 | nadD or nadR | -
nicotinamide nucleotide amidase | H2O + NMN -> Ammonium + Nicotinate D ribonucleotide | cytosol | 3.5.1.42 | - | -
NMN nucleosidase | H2O + NMN -> H + Nicotinamide + alpha D Ribose 5 phosphate | cytosol | 3.2.2.14 | - | -
nicotinamidase | H2O + Nicotinamide -> Nicotinate + Ammonium | cytosol | 3.5.1.19 | pncA | -
NAD kinase | ATP + NAD+ -> ADP + H + NADP+ | cytosol | 2.7.1.23 | nadK | -
NAD nucleosidase | H2O + NAD+ -> ADPribose + H + Nicotinamide | cytosol | 3.2.2.5 | - | -
NADP phosphatase | H2O + NADP+ -> NAD+ + Phosphate | cytosol | 3.1.3.-, 3.1.3.1, 3.1.3.2 | - | -
NAD synthase nh3 | ATP + Deamino NAD + Ammonium -> AMP + H + NAD+ + Diphosphate | cytosol | 6.3.1.5 | nadE | -
thiamine kinase | ATP + Thiamin -> ADP + H + Thiamin monophosphate | cytosol | 2.7.1.89 | thiK | -

Subsystem: Cofactor and Prosthetic Group Biosynthesis